Naltrexone
organism not stated, Comparative Toxicogenomics Database, MeSH D009271

Interactions in context:
- Naltrexone inhibits the reaction [CYM51010 promotes the reaction [[OPRD1 protein binds to OPRM1 protein] which binds to Guanosine 5'-O-(3-Thiotriphosphate)]] (PMID 23818586)
- Naltrexone binds to and results in decreased activity of OPRM1 protein (PMID 11413242, 16401652, 18597954)
- [[Naltrexone binds to and results in decreased activity of OPRM1 protein] which co-treated with Morphine] affects the localization of Guanosine 5'-O-(3-Thiotriphosphate) (PMID 11413242)

Effects on cell and tissue processes:
- Naltrexone results in decreased cell cycle, in Mesencephalon, Neural Stem Cells, Cell Line (PMID 19953654)
- Naltrexone results in increased cell differentiation, in Mesencephalon, Neural Stem Cells, Cell Line (PMID 19953654)
- [Enkephalin, Leucine-2-Alanine co-treated with Naltrexone] results in decreased cell population proliferation, in Mesencephalon, Neural Stem Cells, Cell Line (PMID 19953654)
- Naltrexone results in decreased cell population proliferation, in Mesencephalon, Neural Stem Cells, Cell Line (PMID 19953654)
- Naltrexone results in increased regulation of blood pressure, in Blood Vessels (PMID 9560874)
